Tyrosine, Tryptophan, and Phenylalanine Metabolism in Escherichia coli KO11FL
Subsystem of iEKO11_1354, a genome-scale metabolic model of Escherichia coli KO11FL. It holds 23 reactions and 24 genes.

- D-Erythrose 4-phosphate + H2O + Phosphoenolpyruvate -> 2-Dehydro-3-deoxy-D-arabino-heptonate 7-phosphate + Phosphate in the cytosol. 3-deoxy-D-arabino-heptulosonate 7-phosphate synthetase (EC 2.5.1.54), encoded by EKO11_1138 or EKO11_3132 or EKO11_2071. Rhea 14718, 14719; KEGG R01826; MetaNetX MNXR97218.
- 2-Dehydro-3-deoxy-D-arabino-heptonate 7-phosphate -> 3-Dehydroquinate + Phosphate in the cytosol. 3-dehydroquinate synthase (EC 4.2.3.4), encoded by EKO11_0356. Rhea 21968, 21970; KEGG R03083; MetaNetX MNXR97447.
- 3-Dehydroquinate -> 3-Dehydroshikimate + H2O in the cytosol. 3-dehydroquinate dehydratase, irreversible (EC 4.2.1.10), encoded by EKO11_2082. Rhea 21099, 21097; KEGG R03084; MetaNetX MNXR97449.
- 3-Dehydroshikimate + H+ + NADPH <-> NADP+ + Shikimate in the cytosol. Shikimate dehydrogenase (EC 1.1.1.25, 1.1.1.282), encoded by EKO11_2083 or EKO11_0450. Rhea 17739, 17738; KEGG R02413; MetaNetX MNXR104378.
- ATP + Shikimate -> ADP + H+ + Shikimate 5-phosphate in the cytosol. Shikimate kinase (EC 2.7.1.71), encoded by EKO11_0355 or EKO11_3460. Rhea 13121, 13122; KEGG R02412; MetaNetX MNXR104379.
- Phosphoenolpyruvate + Shikimate 5-phosphate <-> 5-O-(1-Carboxyvinyl)-3-phosphoshikimate + Phosphate in the cytosol. 3-phosphoshikimate 1-carboxyvinyltransferase (EC 2.5.1.19), encoded by EKO11_2922. Rhea 21259, 21257; KEGG R03460; MetaNetX MNXR103226.
- 5-O-(1-Carboxyvinyl)-3-phosphoshikimate -> Chorismate + Phosphate in the cytosol. Chorismate synthase (EC 4.2.3.5), encoded by EKO11_1436. Rhea 21020, 21023; KEGG R01714; MetaNetX MNXR96709.
- Chorismate -> Prephenate in the cytosol. Chorismate mutase (EC 5.4.99.5), encoded by EKO11_1140 or EKO11_1139. Rhea 13897, 13899; KEGG R01715; MetaNetX MNXR96708.
- NAD+ + Prephenate -> 3-(4-Hydroxyphenyl)pyruvate + CO2 + NADH in the cytosol. Prephenate dehydrogenase (EC 1.3.1.12), encoded by EKO11_1139. Rhea 13872, 13870; KEGG R01728; MetaNetX MNXR103121.
- 2-Oxoglutarate + L-Tyrosine <-> 3-(4-Hydroxyphenyl)pyruvate + L-Glutamate in the cytosol. Tyrosine transaminase (EC 2.6.1.57, 2.6.1.5, 2.6.1.9, 2.6.1.1), encoded by EKO11_4267 or EKO11_2902. Rhea 15094, 15096; KEGG R00734; MetaNetX MNXR105000.
- 2-Oxoglutarate + L-Phenylalanine <-> L-Glutamate + Phenylpyruvate in the cytosol. Phenylalanine transaminase (EC 2.6.1.57, 2.6.1.5, 2.6.1.9, 2.6.1.1), encoded by EKO11_4267 or EKO11_2902 or EKO11_4586. Rhea 25153, 25155; KEGG R00694; MetaNetX MNXR126234.
- H+ + Prephenate -> CO2 + H2O + Phenylpyruvate in the cytosol. Prephenate dehydratase (EC 4.2.1.91, 4.2.1.51), encoded by EKO11_1140. Rhea 21648, 21649; KEGG R01373; MetaNetX MNXR126086.
- Chorismate + L-Glutamine -> Anthranilate + L-Glutamate + H+ + Pyruvate in the cytosol. Anthranilate synthase (EC 4.1.3.27), encoded by EKO11_2588 and EKO11_2587. Rhea 21734, 21733; KEGG R00986; MetaNetX MNXR95843.
- Acetyl-CoA + Anthranilate -> N-Acetylanthranilate + CoA in the cytosol. Acetyl-CoA:anthranilate acetyltransferase, encoded by EKO11_2357. Rhea 28551, 28550; MetaNetX MNXR95213.
- Anthranilate + 5-Phospho-alpha-D-ribose 1-diphosphate -> Diphosphate + N-(5-Phospho-D-ribosyl)anthranilate in the cytosol. Anthranilate phosphoribosyltransferase (EC 2.4.2.18), encoded by EKO11_2588. Rhea 11771, 11770; KEGG R01073; MetaNetX MNXR95842.
- N-(5-Phospho-D-ribosyl)anthranilate -> 1-(2-Carboxyphenylamino)-1-deoxy-D-ribulose 5-phosphate in the cytosol. Phosphoribosylanthranilate isomerase (irreversible) (EC 5.3.1.24), encoded by EKO11_2589. Rhea 21543, 21542; KEGG R03509; MetaNetX MNXR103156.
- 1-(2-Carboxyphenylamino)-1-deoxy-D-ribulose 5-phosphate + H+ -> C'-(3-Indolyl)-glycerol 3-phosphate + CO2 + H2O in the cytosol. Indole-3-glycerol-phosphate synthase (EC 4.1.1.48), encoded by EKO11_2589. Rhea 23476, 23479; KEGG R03508; MetaNetX MNXR100814.
- C'-(3-Indolyl)-glycerol 3-phosphate + L-Serine -> Glyceraldehyde 3-phosphate + H2O + L-Tryptophan in the cytosol. Tryptophan synthase (indoleglycerol phosphate) (EC 4.2.1.20), encoded by EKO11_2591 and EKO11_2590. Rhea 10535, 10533; KEGG R02722; MetaNetX MNXR104343.
- H2O + L-Tryptophan <-> Indole + Ammonium + Pyruvate in the cytosol. Tryptophanase (L-tryptophan) (EC 4.1.99.1), encoded by EKO11_4641. Rhea 19556, 19553; KEGG R00673; MetaNetX MNXR104941.
- Indole + L-Serine -> H2O + L-Tryptophan in the cytosol. Tryptophan synthase (indole) (EC 4.2.1.122, 4.2.1.20), encoded by EKO11_2591 and EKO11_2590. Rhea 26436, 26435; KEGG R00674; MetaNetX MNXR104946.
- C'-(3-Indolyl)-glycerol 3-phosphate -> Glyceraldehyde 3-phosphate + Indole in the cytosol. Tryptophan synthase (indoleglycerol phosphate) (EC 4.1.2.8, 4.2.1.20), encoded by EKO11_2591 and EKO11_2590. Rhea 14082, 14081; KEGG R02340; MetaNetX MNXR99889.
- NAD+ + Quinate <-> 3-Dehydroquinate + 2 H+ + NADH in the cytosol. Quinate dehydrogenase (EC 1.1.1.24, 1.1.1.282), encoded by EKO11_2083. Rhea 22365, 22367; KEGG R01872; MetaNetX MNXR103398.
- H2O + Phosphotyrosine -> Phosphate + L-Tyrosine in the periplasm. Phospho-L-tyrosine phosphatase (periplasmic), encoded by EKO11_4265. Rhea 30866, 30863; MetaNetX MNXR104998.